Relations of Homo sapiens PLK2 in PhosphoSitePlus, through Pathway Commons

PLK2 controls phosphorylation of CALU [PMID 18691976, 19362540, 20068231, 20071362, 21406692, 21712546 and 16 more]; CENPJ [PMID 20531387]; CRYAB [PMID 8175657, 9368070, 9774459, 11096101, 11158243, 12060738 and 17 more]; FBXW7 [PMID 22399798, 34992218]; NPM1 [PMID 15190079, 15358159, 16944950, 19276368, 19413330, 19651622 and 25 more]; PLK1 [PMID 12207013, 15611664, 15713655, 19706541, 19804365, 23312004 and 3 more]; SNCA [PMID 10617630, 10852916, 11813001, 12505616, 14579119, 14645218 and 84 more]; SNCB [PMID 19889641]; TP73 [PMID 26625870, 26640387]; YWHAE [PMID 20815410, 21983960, 22828320, 25814448].
PLK2 has its phosphorylation controlled by DYRK1A [PMID 37387444].